7-dehydrocholesterol reductase
KEGG ortholog K00213
Symbol: DHCR7
EC: 1.3.1.21

[Reactions catalysed]
* Cholesterol + NAD+ <=> 7-Dehydrocholesterol + NADH + H+ (R01451)
* Cholesterol + NADP+ <=> 7-Dehydrocholesterol + NADPH + H+ (R01456)
* 5-Dehydroavenasterol <=> Isofucosterol (R07487)
* 5-Dehydroepisterol <=> 24-Methylenecholesterol (R07492)

[Pathways]
* Steroid biosynthesis (map00100)
* Metabolic pathways (map01100)
* Biosynthesis of secondary metabolites (map01110)

[Modules]
* Cholesterol biosynthesis, FPP => cholesterol (M00101)
* Phytosterol biosynthesis, squalene 2,3-epoxide => campesterol/sitosterol (M00917)

[Diseases]
* Smith-Lemli-Opitz syndrome (H00161)

[Functional classification]
* Enzymes > 1. Oxidoreductases > 1.3  Acting on the CH-CH group of donors > 1.3.1  With NAD+ or NADP+ as acceptor > 1.3.1.21  7-dehydrocholesterol reductase

[Genes in model organisms]
* Homo sapiens (human): DHCR7
* Mus musculus (house mouse): Dhcr7
* Arabidopsis thaliana (thale cress): DWF5
* Rattus norvegicus (rat): Dhcr7
* Danio rerio (zebrafish): dhcr7
* Oryza sativa japonica (Japanese rice): 4329318

[Cross-references]
* GO: 0047598

[References]
* Moebius FF et al. Molecular cloning and expression of the human delta7-sterol reductase. Proc Natl Acad Sci U S A 95:1899-902 (1998) PMID:9465114
